Caption: The D1 receptor signaling cascades in striatonigral/direct pathway neurons. D1 receptors couple to at least three distinct signaling cascades: (1) Gs/olf/adenylyl cyclase (AC)/cAMP/PKA/DARPP-32/protein phosphatase-1 (PP-1) signaling (blue; Svenningsson et al., ; Stipanovich et al., ), (2) Gq/phospholipase C (PLC)/inositol 1,4,5-trisphosphate (IP3)/IP3 receptor/Ca2+signaling (orange; Rashid et al., ; Kuroiwa et al., ; Hasbi et al., ), (3) Gβγ/Src family kinase (SFK)/NMDA receptor NR2B subunit/Ca2+/Ras-guanine nucleotide-releasing factor 1 (Ras-GRF1)/ mitogen-activated protein kinase/ERK kinase (MEK)/ERK signaling (green; Girault et al., ; Pascoli et al., ). The phosphorylation levels of DARPP-32 are low at Thr34 and high at Thr75, Ser97, and Ser130 under basal conditions. Activation of PKA induces the phosphorylation of DARPP-32 at Thr34 and the dephosphorylation of DARPP-32 at Thr75 and Ser97 by PP-2A/B56δ complex, and phospho-Thr34/dephospho-Ser97 DARPP-32 accumulates in nucleus and inhibits PP-1, leading to the increase in histone H3 phosphorylation (Stipanovich et al., ). ERK, activated by two D1 receptor pathways, induces mitogen- and stress-activated kinase 1 (MSK1) activation and histone H3 and cAMP-response element binding protein (CREB) phosphorylation in the nucleus (Girault et al., ; Pascoli et al., ). Thus, D1 receptor-mediated activation of PKA, intracellular Ca2+, and ERK signaling induces the changes in downstream signaling cascades and the transcriptional activation of many genes. CaMK, Ca2+/calmodulin-dependent protein kinase; DAG, diacylglycerol; PDE, phosphodiesterase; STEP, striatal-enriched tyrosine phosphatase.
Paper: Mechanisms for the Modulation of Dopamine D1 Receptor Signaling in Striatal Neurons. Akinori Nishi, et al. Front Neuroanat. 2011;5:43. PMC3140648, Figure 1
Pathway figure: D1 receptor signaling cascades in striatonigral/direct pathway neurons
